# Coagulation factor XIII

Organism: Homo sapiens

## Subunits
Coagulation factor XIII A chain (F13A1, UniProt P00488), 2 copies, EC 2.3.2.13. Factor XIII is activated by thrombin and calcium ion to a transglutaminase that catalyzes the formation of gamma-glutamyl-epsilon-lysine cross-links between fibrin chains, thus stabilizing the fibrin clot. Also cross-link alpha-2-plasmin inhibitor, or fibronectin, to the alpha chains of fibrin.
Coagulation factor XIII B chain (F13B, UniProt P05160), 2 copies

## Reactions it takes part in
Coagulation factor XIII => Coagulation factor XIIIa; catalysed by Thrombin